Organism: Homo sapiens
Source: UniProt tissue, tissue

Members (11):
- CYSLTR1, ELMOD2, FCAR, GSTT2, GSTT2B, MARCO, MMP12, PLA2G3, SFTA3, STING1, TNFRSF8

Category: Alveolar macrophages